Organism: Sinorhizobium medicae (strain WSM419) (Ensifer medicae)

Member: Formate--tetrahydrofolate ligase, gene fhs (Smed_2298), UniProt A6UBV0, EC 6.3.4.3
  (6S)-5,6,7,8-tetrahydrofolate + formate + ATP = (6R)-10-formyltetrahydrofolate + ADP + phosphate [RHEA:20221]
  Evidence for the pathway: by sequence model
Member: Bifunctional protein FolD 1, gene folD1 (Smed_0290), UniProt A6U669, EC 1.5.1.5, 3.5.4.9
  (6R)-5,10-methylene-5,6,7,8-tetrahydrofolate + NADP(+) = (6R)-5,10-methenyltetrahydrofolate + NADPH [RHEA:22812]
  (6R)-5,10-methenyltetrahydrofolate + H2O = (6R)-10-formyltetrahydrofolate + H(+) [RHEA:23700]
  Function: Catalyzes the oxidation of 5,10-methylenetetrahydrofolate to 5,10-methenyltetrahydrofolate and then the hydrolysis of 5,10-methenyltetrahydrofolate to 10-formyltetrahydrofolate.
  Evidence for the pathway: by sequence model
Member: Bifunctional protein FolD 2, gene folD2 (Smed_2095), UniProt A6UB98, EC 1.5.1.5, 3.5.4.9
  (6R)-5,10-methylene-5,6,7,8-tetrahydrofolate + NADP(+) = (6R)-5,10-methenyltetrahydrofolate + NADPH [RHEA:22812]
  (6R)-5,10-methenyltetrahydrofolate + H2O = (6R)-10-formyltetrahydrofolate + H(+) [RHEA:23700]
  Evidence for the pathway: by sequence model

Pathway: tetrahydrofolate interconversion (one-carbon metabolism) in Sinorhizobium medicae (strain WSM419) (Ensifer medicae).
